Left side:
- L-lysyl-5'-AMP [L-lysyl-5'-AMP(1+)]: CHEBI:176581; formula C16H27N7O8P, charge 1; SMILES Nc1ncnc2c1ncn2[C@@H]1O[C@H](COP(=O)([O-])OC(=O)[C@@H]([NH3+])CCCC[NH3+])[C@@H](O)[C@H]1O
- tRNA(Lys): GENERIC:9697; reactive part AMP 3'-end residue (CHEBI:78442)
Right side:
- L-lysyl-tRNA(Lys): GENERIC:9696; reactive part 3'-(L-lysyl)adenylyl group (CHEBI:78529)
- AMP [adenosine 5'-monophosphate(2−)]: CHEBI:456215; formula C10H12N5O7P, charge -2; SMILES Nc1ncnc2c1ncn2[C@@H]1O[C@H](COP(=O)([O-])[O-])[C@@H](O)[C@H]1O
- H(+) [hydron]: CHEBI:15378; formula H, charge 1; SMILES [H+]
Reaction SMILES (left to right): NC1=NC=NC2=C1N=CN2[C@@H]1O[C@H](COP(=O)([O-])OC(=O)[C@@H]([NH3+])CCCC[NH3+])[C@@H](O)[C@H]1O.*P(=O)([O-])OC[C@H]1O[C@@H](N2C=NC3=C(N)N=CN=C32)[C@H](O)[C@@H]1O>>*P(=O)([O-])OC[C@H]1O[C@@H](N2C=NC3=C2N=CN=C3N)[C@H](O)[C@@H]1OC(=O)[C@@H]([NH3+])CCCC[NH3+].NC1=NC=NC2=C1N=CN2[C@@H]1O[C@H](COP(=O)([O-])[O-])[C@@H](O)[C@H]1O.[H+]
Status: approved, chemically balanced.

Literature: PMID:23159739

These participants make up RHEA:78619: L-lysyl-5'-AMP + tRNA(Lys) = L-lysyl-tRNA(Lys) + AMP + H(+)
Cross-references: EcoCyc RXN-23898; MetaCyc RXN-23898
Comment: RHEA:78619 part of RHEA:20792
